Organism: Desulforapulum autotrophicum (strain ATCC 43914 / DSM 3382 / VKM B-1955 / HRM2) (Desulfobacterium autotrophicum)

Sub-pathway: 5-amino-1-(5-phospho-D-ribosyl)imidazole-4-carboxamide from 5-amino-1-(5-phospho-D-ribosyl)imidazole-4-carboxylate
Step 1 of 2: Phosphoribosylaminoimidazole-succinocarboxamide synthase, gene purC (HRM2_25770), UniProt C0QH22, EC 6.3.2.6
  5-amino-1-(5-phospho-D-ribosyl)imidazole-4-carboxylate + L-aspartate + ATP = (2S)-2-[5-amino-1-(5-phospho-beta-D-ribosyl)imidazole-4-carboxamido]succinate + ADP + phosphate + 2 H(+) [RHEA:22628]
  Evidence for the pathway: by sequence model

Pathway: IMP biosynthesis via de novo pathway (purine metabolism) in Desulforapulum autotrophicum (strain ATCC 43914 / DSM 3382 / VKM B-1955 / HRM2) (Desulfobacterium autotrophicum).
